Selenocysteinyl-tRNA(Sec) biosynthesis in Rattus norvegicus (Rat)

Class: Aminoacyl-tRNA biosynthesis

Sub-pathway: L-seryl-tRNA(Sec) from L-serine and tRNA(Sec)
Step 1 of 1: Serine--tRNA ligase, cytoplasmic, gene Sars1, UniProt Q6P799, EC 6.1.1.11
  tRNA(Ser) + L-serine + ATP = L-seryl-tRNA(Ser) + AMP + diphosphate + H(+) [RHEA:12292]
  tRNA(Sec) + L-serine + ATP = L-seryl-tRNA(Sec) + AMP + diphosphate + H(+) [RHEA:42580]
  Location: Cytoplasm. Nucleus
